Organism: Homo sapiens
Source: HTRIdb
Content: experimentally verified transcription factor binding to human genes, grouped by technique and paper

Chromatin Immunoprecipitation, PMID 14993281 (1):
CXCR5

Transcription factor: NFATC3 (nuclear factor of activated T cells 3)
